# BMP4
Organism: Homo sapiens

Complexes listed under this subunit:
1. BMP4-BGN complex: BMP4, BGN [CORUM, Compleat; PMID 15775969]
2. BMP4-TWSG1 complex: BMP4, TWSG1 [CORUM, Compleat, hu.MAP3; PMID 15775969]